# BH1250 regulon

Organism: Bacillus cereus ATCC 14579
Source: RegPrecise 3
Regulator type: Transcription factor
Regulation mode: repressor
Size: 2 genes in 2 operons
Method: comparative genomics reconstruction; positions are relative to the first gene's start codon

Regulated operons:
- BH2903. Sites: TTATGCAAACGTTTTCTTTG at -241 (score 5.4); AAAATAAAACGTTTTCATAT at -183 (score 6.1). Genes: BH2903 (BC4015): Oligo-1,6-glucosidase (EC 3.2.1.10).
- BH1250. Site: TTAAGAAAACGTTTTCATGC at -96 (score 5.9). Genes: BH1250 (BC1083): Predicted sugar utilization transcriptional regulator, LacI family.

Biological process: Sugar utilization
Regulator family: LacI
Regulator locus tag: BC1083
Regulog: BH1250 - Bacillales
